New directions in the treatment of opioid withdrawal
New directions in the treatment of opioid withdrawal. A Benjamin Srivastava, et al. Lancet. ;395(10241):1938-1948. PMC7385662, Figure 1:

Acute opioid binding to the μ-opioid receptor inhibits the downstream cAMP (A), which recovers with chronic opioid use and further increases in withdrawal, leading to excess NE discharge from the noradrenergic neurons in the locus coeruleus (B). Therefore, treatment of withdrawal involves either attenuating the cAMP pathway through μ-opioid receptor agonism (A) or inhibiting excess NE discharge from locus coeruleus neurons through presynaptic α2-receptor agonism. ATP=adenosine triphosphate. cAMP=cyclic adenosine monophosphate. PKA=protein kinase A. NE=norepinephrine. *Not approved by the US Food and Drug Administration yet.

Possible Homo sapiens genes, matched automatically to the figure's text: PRKACG, PRKAR1A, PRKAR2A, PRKAR2B, PRKACA, PRKACB, PRKAR1B
